Major pathways of iron metabolism in cells: Extracellular Fe3+ is recognized by Tf and TfR1 and transported into the cell, where it is converted from STEAP3 to Fe2+ within the endosome and transported by DMT1 to the cytoplasm
Mechanism of Ferroptosis and Its Role in Disease Development. Zhangruijian Ye, et al. Int J Biol Sci. 2025;21(12). PMC12435488, F2

Major pathways of iron metabolism in cells: Extracellular Fe3+ is recognized by Tf and TfR1 and transported into the cell, where it is converted from STEAP3 to Fe2+ within the endosome and transported by DMT1 to the cytoplasm. Extracellular Fe3+ can also be converted from Cyt b to Fe2+ and transported into the cell by DMT1 or ZT. Intracellular Fe2+ and Fe3+ enter the labile iron pool (LIP), and these iron ions undergo the Fenton reaction to promote ferroptosis or combine with ferritin. Finally, iron ions are expelled from the cell via FPN1

Candidate Homo sapiens genes, from OCR of the figure and alias matching: SLC3A2, SLC7A11, HMGB1, GPX4
